MGS1 (SGD:S000005162)
Organism: Saccharomyces cerevisiae S288C
Type: Gene Ontology causal activity model

Annotated activities:
- MGS1 has ATP hydrolysis activity [direct assay, mutant phenotype: PMID 16251400]
- MGS1 has enzyme activator activity; part of DNA replication, Okazaki fragment processing; primary input RAD27 [direct assay, genetic interaction: PMID 16251400]
- MGS1 acts in regulation of DNA repair [genetic interaction: PMID 16809783]
- MGS1 has zinc ion binding [automatically integrated combinatorial: PMID 30358795]
Other statements:
- MGS1 (located in cytoplasm) [high throughput direct assay: PMID 14562095]
- MGS1 (located in cytoplasm) [high throughput direct assay: PMID 22842922]
- MGS1 (located in nucleus) [high throughput direct assay: PMID 14562095]
- MGS1 (located in nucleus) [high throughput direct assay: PMID 22842922]